Type: metabolite

Targets:
- IP3R1 [ITPR1] (activator, non-selective; human; pharmacological; also activated by other InsP3 analogues)
- IP3R2 [ITPR2] (activator, non-selective; human; pharmacological; also activated by other InsP3 analogues)

Ligand: inositol 2,4,5-trisphosphate